Relations of Homo sapiens RARA in PhosphoSitePlus, through Pathway Commons

RARA has its phosphorylation controlled by AKT1 [PMID 16417524]; CDK7 [PMID 9230306, 11955452, 12054865, 15670742, 16275922, 16769902 and 7 more]; MAPK8 [PMID 15657432, 21272161, 23312004, 27251275]; PRKACA [PMID 7476969, 16769902, 19078967, 20215566, 23382200, 23637584 and 1 more]; RPS6KA5 [PMID 16769902, 19078967, 20215566, 23382200, 23637584, 27419624].